MNXR162252: Phospholipase D (16:0/18:2(9Z,12Z)) (phosphatidylethanolamine)

Reaction: 1-hexadecanoyl-2-9,12-octadecadienoyl-sn-glycerol-3-phosphate (MNXM1093527) + ethanolamine (MNXM218) = Phosphatidylethanolamine(16:0/18:2(9Z,12Z)) (MNXM1093849) + H2O (WATER)
Not balanced or not checked.
Compounds:
- 1-hexadecanoyl-2-9,12-octadecadienoyl-sn-glycerol-3-phosphate (MNXM1093527; biggM:pa160182n6)
- ethanolamine (MNXM218; chebi:57603), C2H8NO, charge 1, SMILES [NH3+]CCO
- Phosphatidylethanolamine(16:0/18:2(9Z,12Z)) (MNXM1093849; biggM:pe160182n6)
- H2O (WATER; mnx:WATER), H2O, charge 0, SMILES [H]O[H]

The same reaction in each source database:
- BiGG PLDPE_PALM_LNA_c (Phospholipase D (16:0/18:2(9Z,12Z)) (phosphatidylethanolamine)): Ethanolamine + H+ + 1-hexadecanoyl-2-9,12-octadecadienoyl-sn-glycerol-3-phosphate = H2O H2O + Phosphatidylethanolamine(16:0/18:2(9Z,12Z))
